Siderophore biosynthesis in Aliivibrio salmonicida (strain LFI1238) (Vibrio salmonicida (strain LFI1238))

Class: Siderophore biosynthesis

Member: Bisucaberin biosynthesis protein C, gene bibC (VSAL_I0136), UniProt B6EP94, EC 2.3.1.-, 6.3.2.64
  2 N-(3-carboxypropanoyl)-N-hydroxycadaverine + 2 ATP => bisucaberin + 2 AMP + 2 diphosphate + 2 H(+) [RHEA:79291] PMID:18956041
  2 N-(3-carboxypropanoyl)-N-hydroxycadaverine + ATP => bisucaberin B + AMP + diphosphate + H(+) [RHEA:79295] PMID:18956041
  bisucaberin B + ATP => bisucaberin + AMP + diphosphate + H(+) [RHEA:79299] PMID:18956041
  Regulation: Requires Mg(2+) for activity.
  Evidence for the pathway: experimental (PMID:18956041)
